LRRC14: innate immunity interactions
Curated in InnateDB. Organism: Homo sapiens.

- CUL2 physically associates with LRRC14 (physical association). anti tag coimmunoprecipitation, epithelial cell, embryonic kidney cell line, PMID 21145461